Oprd1: innate immunity interactions
Curated in InnateDB. Organism: Mus musculus.

- GPRASP1 interacts with Oprd1 (physical association). anti tag coimmunoprecipitation, PMID 15086532; pull down, PMID 15452121; pull down, PMID 12142540
- SNX1 interacts with Oprd1 (physical association). pull down, PMID 15452121
- Tal1 interacts with Oprd1 (physical association). chromatin immunoprecipitation assay, hematopoietic progenitor cell, hematopoietic cell line, PMID 19346495